calpain-3
KEGG ortholog K08573
Symbol: CAPN3
EC: 3.4.22.54

## Pathways
  Cytoskeleton in muscle cells (map04820)

## Diseases
  Calpainopathy (H00592)
  Limb-girdle muscular dystrophy (H00593)

## Functional classification
  KEGG Orthology (KO) > Brite Hierarchies > Protein families: metabolism > Peptidases and inhibitors
  Enzymes > 3. Hydrolases > 3.4  Acting on peptide bonds (peptidases) > 3.4.22  Cysteine endopeptidases > 3.4.22.54  calpain-3
  Peptidases and inhibitors > Cysteine peptidases > Family C2: calpain family

## Genes in model organisms
  Homo sapiens (human): CAPN3
  Mus musculus (house mouse): Capn3
  Rattus norvegicus (rat): Capn3
  Danio rerio (zebrafish): capn3a

## Cross-references
  GO: 0004198

## References
  Richard I et al. Mutations in the proteolytic enzyme calpain 3 cause limb-girdle muscular dystrophy type 2A. Cell 81:27-40 (1995) PMID:7720071
